Glycan: (Gal)3 (GalNAc)1 (Glc)1 (GlcNAc)1 (LFuc)1 (Neu5Ac)1 (Cer)1
KEGG glycan G02766

Properties
Mass: 1492.4 (Cer)
Composition: (Gal)3 (GalNAc)1 (Glc)1 (GlcNAc)1 (LFuc)1 (Neu5Ac)1 (Cer)1

Cross-references
CCSD
GlyTouCan: G21570BS
JCGGDB: JCGG-STR031238
LipidBank: GSG1020
